MELTF: pathway-derived functional interactions
Reactome functional interaction network. Organism: Homo sapiens.

MELTF acts on and is acted on by [activation, catalysis, same complex, shared input] FAM20C.
MELTF is acted on by [activation] FAM20A.
MELTF is acted on by [catalysis] GPLD1.